MNXR193386: reaction in the MetaNetX namespace

Reaction: (4S)-homoplatensicyl-CoA + an oxidized electron-transfer flavoprotein = homoplatensic-4-enyl-CoA + a reduced electron-transfer flavoprotein
Not balanced or not checked.
Compounds:
- (4S)-homoplatensicyl-CoA (MNXM1132452; metacycM:CPD-23601), C41H58N7O19P3S, charge -4, SMILES C[C@@H](CCC[C@]1(C)C(=O)C=C[C@]23C[C@H]4C[C@H](O[C@@]4(C)C2)[C@H]31)C(=O)SCCNC(=O)CCNC(=O)[C@H](O)C(C)(C)COP(=O)([O-])OP(=O)([O-])OC[C@H]1O[C@@H](N2C=NC3=C2N=CN=C3N)[C@H](O)[C@@H]1OP(=O)([O-])[O-]
- an oxidized electron-transfer flavoprotein (MNXM53428; metacycM:ETF-Oxidized), C13H10N4O2*, charge -1, SMILES [*]CN1C2=CC(C)=C(C)C=C2N=C2C(=O)[N-]C(=O)N=C21
- homoplatensic-4-enyl-CoA (MNXM1132453; metacycM:CPD-23602), C41H56N7O19P3S, charge -4, SMILES C/C(=C\CC[C@]1(C)C(=O)C=C[C@]23C[C@H]4C[C@H](O[C@@]4(C)C2)[C@H]31)C(=O)SCCNC(=O)CCNC(=O)[C@H](O)C(C)(C)COP(=O)([O-])OP(=O)([O-])OC[C@H]1O[C@@H](N2C=NC3=C2N=CN=C3N)[C@H](O)[C@@H]1OP(=O)([O-])[O-]
- a reduced electron-transfer flavoprotein (MNXM2229; metacycM:ETF-Reduced), C13H13N4O2*, charge 0, SMILES [*]CN1C2=C(C=C(C)C(C)=C2)NC2=C1NC(=O)NC2=O
EC numbers: 1.3.8

The same reaction in each source database:
- MetaCyc RXN-21751: (4S)-homoplatensicyl-CoA + an oxidized electron-transfer flavoprotein + H+ => homoplatensic-4-enyl-CoA + a reduced electron-transfer flavoprotein
